EC 1.5.1, With NAD(+) or NADP(+) as acceptor (SABIO-RK enzyme)
Class: Oxidoreductases > Acting on the CH-NH group of donors > With NAD(+) or NADP(+) as acceptor

Reactions measured:
- NAD+ + 2 Fe2+ <-> NADH + H+ + 2 Fe3+
- H+ + NADPH + Riboflavin <-> NADP+ + Reduced riboflavin
- NAD+ + NH3 + 2-Oxoadipate <-> NADH + H+ + H2O + 2-Aminomuconate
- NADP+ + NH3 + 2-Oxoadipate <-> H+ + H2O + NADPH + 2-Aminomuconate
- NAD+ + Reduced FMN <-> NADH + H+ + Riboflavin-5-phosphate
- NADP+ + Reduced FMN <-> H+ + NADPH + Riboflavin-5-phosphate
- NADH + H+ + Cytochrome c <-> NAD+ + Reduced cytochrome c
- NADH + H+ + FAD <-> NAD+ + FADH2
- NADH + H+ + Riboflavin <-> NAD+ + Reduced riboflavin
- H+ + NADPH + FAD <-> NADP+ + FADH2
- H+ + NADPH + 1-Pyrroline-4S-hydroxy-2-carboxylate <-> NADP+ + cis-4-Hydroxy-L-proline
- NADP+ + trans-L-3-Hydroxyproline <-> Unknown + H+ + NADPH
- Pyruvate + H+ + NADPH + L-Histidine nicotianamine <-> H2O + NADP+ + Yersinopine
- H+ + NADPH + Oxaloacetate + D-Histidine nicotianamine <-> H2O + NADP+ + 2-[[(1S)-1-Carboxy-3-[[(1R)-1-carboxy-2-(1H-imidazol-5-yl)ethyl]amino]propyl]amino]butanedioic acid
- H+ + NADPH + Glyoxylate + D-Histidine nicotianamine <-> H2O + NADP+ + (2S)-4-{[(1R)-1-Carboxy-2-(1H-imidazol-4-yl)ethyl]amino}-2-[(1-carboxymethyl)amino]butanoate
- H+ + NADPH + 2-Oxoglutarate + L-Histidine nicotianamine <-> H2O + NADP+ + Pseudopaline
- NADH + H+ + 2-Oxoglutarate + L-Histidine nicotianamine <-> NAD+ + H2O + Pseudopaline
- H+ + NADPH + Oxaloacetate + L-Histidine nicotianamine <-> H2O + NADP+ + 2-[[(1S)-1-Carboxy-3-[[(1S)-1-carboxy-2-(1H-imidazol-5-yl)ethyl]amino]propyl]amino]butanedioic acid
- H+ + NADPH + Glyoxylate + L-Histidine nicotianamine <-> H2O + NADP+ + (2S)-4-{[(1S)-1-Carboxy-2-(1H-imidazol-4-yl)ethyl]amino}-2-[(1-carboxymethyl)amino]butanoate
- Pyruvate + NADH + H+ + L-Histidine nicotianamine <-> NAD+ + H2O + Yersinopine
- H+ + NADPH + 2-Oxoglutarate + D-Histidine nicotianamine <-> H2O + NADP+ + 2-[[(1S)-1-Carboxy-3-[[(1R)-1-carboxy-2-(1H-imidazol-5-yl)ethyl]amino]propyl]amino]pentanedioic acid